Category: Mitochondrial membrane
Organism: Homo sapiens
Source: Membranome, membrane

Members (7):
1. ATPSCKMT, CCDC90B, CEBPZOS, CHCHD10, COQ8B, DNAJC11, MANBAL